demethylmenaquinol-8 biosynthesis I

Organism: Escherichia coli K-12 MG1655
Source: EcoCyc 27.1

Reactions in order:
1. all-trans-octaprenyl diphosphate + 2-carboxy-1,4-naphthoquinol + H+ => demethylmenaquinol-8 + diphosphate + CO2 (EC 2.5.1.74; DMK-RXN)
   enzyme: 1,4-dihydroxy-2-naphthoate octaprenyltransferase, encoded by menA (b3930); cofactors: Mg2+; evidence: experimental, PMID 949474, 9573170

Genes (1): menA

Identifier: PWY-5852
Synonyms: demethylmenaquinone-8 biosynthesis I
Pathway class: Demethylmenaquinol-8 Biosynthesis
Part of: superpathway of chorismate metabolism; superpathway of menaquinol-8 biosynthesis I
Linked pathways: demethylmenaquinol-8 -> menaquinol-8 biosynthesis; demethylmenaquinone-8 -> menaquinol-8 biosynthesis; all-trans-octaprenyl diphosphate -> octaprenyl diphosphate biosynthesis; 2-carboxy-1,4-naphthoquinol -> 2-carboxy-1,4-naphthoquinol biosynthesis
Evidence: experimental
References: PMID 1091286, 949474

Summary:
General Background

Most aerobic Gram-negative bacteria contain ubiquinone (Q) as the sole quinone, while most aerobic Gram-positive bacteria contain menaquinone (MK) and/or demethylmenaquinone (DMK) as the main quinone. However, most of the anaerobic bacteria, regardless whether they are Gram-negative or Gram-positive, contain MK or DMK as their main quinones. Some facultatively anaerobic bacteria, such as E. coli, contain Q, MK, and DMK, which they use under different growth conditions [PMID 11153266].

DMKs are known to have side chains of different sizes in different organisms, and sometimes even within the same organism. The most common DMKs contain 7, 8 and 9 isoprene units. E. coli contains demethylmenaquinone-8 (DMK-8) [PMID 6406647]. DMK-8 is a low-molecular weight lipophilic component of the cytoplasmic membrane and functions as a reversible redox component of the electron transfer chain, mediating electron transfer between hydrogenases and cytochromes. 

DMK is also an intermediate in MK formation (see superpathway of menaquinol-8 biosynthesis I) [PMID 11153266]. DMK-8 is methylated at the naphthoquinone ring to MK-8 by a methyltransferase, which uses S-adenosylmethionine as the methyl donor [PMID 7022156].

About This Pathway

The conversion of 1,4-dihydroxy-2-naphthoate (DHNA) to DMK-8 in extracts of E. coli is catalyzed by the membrane-bound 1,4-dihydroxy-2-octaprenyltransferase (MenA). The conversion of DHNA to DMK requires replacement of the carboxyl with the isoprenoid side chain. Prenylation and decarboxylation may occur in a single active site, since symmetry experiments exclude 1,4-naphthoquinone as an intermediate. Moreover, there has been no evidence for two separate reaction steps or enzymes. Based on structural and mutagenesis data, a three-stage ionization-condensation-elimination mechanism involving a carbocation intermediate has recently been proposed [PMID 25051182].

Review: Meganathan, R. and O. Kwon (2009) "Biosynthesis of Menaquinone (Vitamin K2) and Ubiquinone (Coenzyme Q)." EcoSal 3.6.3.3.
